An enzyme

[Reaction]
* [(1->3)-beta-D-glucosyl]n + phosphate = [(1->3)-beta-D-glucosyl]n-1 + alpha-D-glucose 1-phosphate

[Reactions in KEGG]
* 1,3-beta-D-Glucan(n) + Orthophosphate <=> 1,3-beta-D-Glucan(n-1) + D-Glucose 1-phosphate (R06018)
* 1,3-beta-D-Glucan + Orthophosphate <=> 1,3-beta-D-Glucan + D-Glucose 1-phosphate (R03116)

[Substrates]
* [(1->3)-beta-D-glucosyl]n; phosphate

[Products]
* [(1->3)-beta-D-glucosyl]n-1; alpha-D-glucose 1-phosphate

The enzyme described above: 1,3-beta-oligoglucan phosphorylase
EC 2.4.1.30
Class: Transferases > Glycosyltransferases > Hexosyltransferases
Systematic name: (1->3)-beta-D-glucan:phosphate alpha-D-glucosyltransferase
Also called: beta-1,3-oligoglucan:orthophosphate glucosyltransferase II; beta-1,3-oligoglucan phosphorylase; 1,3-beta-D-oligoglucan:phosphate alpha-D-glucosyltransferase

[Comment]
* Does not act on laminarin. Differs in specificity from EC 2.4.1.31 (laminaribiose phosphorylase) and EC 2.4.1.97 (1,3-beta-D-glucan phosphorylase).

[History]
* EC 2.4.1.30 created 1972

[References]
* Marechal LR. Beta-1,3-oligoglucan:orthophosphate glucosyltransferases from Euglena gracilis. I. Isolation and some properties of a beta-1,3-oligoglucan phosphorylase. Biochim Biophys Acta 146:417-30 (1967) PMID:6066291
* Marechal LR. Beta-1,3-oligoglucan: orthophosphate glucosyltransferases from Euglena gracilis. II. Comparative studies between laminaribiose- and beta-1,3-oligoglucan phosphorylase. Biochim Biophys Acta 146:431-42 (1967) PMID:6066292
